Glycerophospholipid metabolism in Pseudomonas savastanoi pv. phaseolicola (strain 1448A / Race 6) (Pseudomonas syringae pv. phaseolicola (strain 1448A / Race 6))

Class: Membrane lipid metabolism

Member: Glycerol-3-phosphate dehydrogenase [NAD(P)+], gene gpsA (PSPPH_1994), UniProt Q48K59, EC 1.1.1.94
  dihydroxyacetone phosphate + NADH + H(+) => sn-glycerol 3-phosphate + NAD(+) [RHEA:11092]
  dihydroxyacetone phosphate + NADPH + H(+) => sn-glycerol 3-phosphate + NADP(+) [RHEA:11096]
  Location: Cytoplasm
  Function: Catalyzes the reduction of the glycolytic intermediate dihydroxyacetone phosphate (DHAP) to sn-glycerol 3-phosphate (G3P), the key precursor for phospholipid synthesis.
  Evidence for the pathway: by sequence model
